Target: MMP26
Class: enzyme
Family: M10: Matrix metallopeptidase
Genes: human MMP26

Ligands:
1. ilomastat (inhibitor, inhibition; pIC50 7.8; human; PMID 14684295)